# PPARG-RXRA complex

Organism: Homo sapiens
Source: CORUM
Cell line: in vitro
Purification: x-ray crystallography
Reference: PMID 10882139

The peroxisome proliferator-activated receptors (PPARs) are implicated in the regulation of lipid metabolism and adipocyte differentiation and in the regulation of anti-inflammatory processes. In order to bind to DNA and activate transcription PPAR requires the formation of heterodimers with the retinoid X receptor (PMID: 10195690). Human RXRA and PPARG from rat were also shown to form heterodimers (PMID: 10195690)

Subunits (2):
- PPARG (peroxisome proliferator activated receptor gamma): Peroxisome proliferator-activated receptor gamma
- RXRA (retinoid X receptor alpha): Retinoic acid receptor RXR-alpha

Synonyms: NR1C3-NR2B1 complex
Functions: nucleus; regulation of DNA-templated transcription; cellular response to hormone stimulus; cellular response to retinoic acid
Drugs: In transiently transfected HEK293 cells it was shown that Bexarotene (LGD1069) stimulates PPRE-dependent transcription activity of the PPARG-RXRA complex (PMID: 11162570). In HEK293 cells it was shown that bezafibrate was a ligand for PPARA, PPARG, and PPAD in the coactivator-dependent receptor–ligand interaction assay and that bezafibrate, clofibrate, pioglitazone, and fenofibrate induce transcriptional activation of PPARA-RXRA complex, PPARG-RXRA complex, and PPARD-RXRA complex (PMID: 11779144). In Hepa1 cells, it was shown that alitretinoin (9-cis-retinoic acid) enhances PPARG-RXRA complex transcription activity (PMID: 8386511). The RXR/ PPARG heterodimers are permissive to activation by both PPARG and RXR ligands. However, the study mice with colitis treated with rosiglitazone and troglitazone showed a downregulation of TNF-alpha and IL-1b mRNA concentrations in the colon (PMID: 11283155). These might be secondary effects. (Others showed that rosiglitazone decreased mRNA for tumour necrosis factor-? (TNF?) and induced the mRNAs for glucose transporter 4 (GLuT4), palmitoyl-transferase (mCPT), stearoyl CoA desaturase 1 (SCD1) and fatty acid translocase (CD36) in white adipose tissue. PMID: 16179348). Using luciferase gene reporter assays in H4IIE cells it was shown that troglitazone induces glutathione S-transferase (GST)A2, particularly in combination with 9-cis-retinoic acid (alitretinoin) (PMID: 15150131).
